MNXR135780: enoyl-[acyl-carrier-protein] reductase (NADPH) (n-C14:1)

Reaction: (Z)-tetradec-7-enoyl-[acyl-carrier protein] + NADP(+) = Trans-3-cis-7-myristoleoyl-[acyl-carrier protein] + NADPH
Not balanced or not checked.
EC numbers: 1.3.1.10 (enoyl-[acyl-carrier-protein] reductase (NADPH, Si-specific))

The same reaction in each source database:
- ModelSEED rxn08391 (enoyl-[acyl-carrier-protein] reductase (NADPH) (n-C14:1); EAR141y): NADPH + H+ + trans-3-cis-7-myristoleoyl-[acyl-carrier protein] = NADP + Tetradecenoyl-ACP
